Mutation-inactivated FGFR1 to RAS-ERK signaling pathway
KEGG network element N00878, Homo sapiens
Type: Variant

[Definition]
FGF8 // FGFR1* -> GRB2 -> SOS -> RAS -> RAF -> MEK -> ERK

[Steps]
1. FGF8 has lost its interaction with FGFR1*.
2. FGFR1* activates GRB2.
3. GRB2 activates SOS (SOS1, SOS2).
4. SOS activates RAS (HRAS, KRAS, NRAS).
5. RAS activates RAF (ARAF, BRAF, RAF1).
6. RAF activates MEK (MAP2K1, MAP2K2).
7. MEK activates ERK (MAPK1, MAPK3).

[Variants]
* 2260v2 (FGFR1*)  FGFR1 mutation

[Genes]
* FGF8; fibroblast growth factor 8 (GeneID 2253)
* FGFR1; fibroblast growth factor receptor 1 (GeneID 2260)
* GRB2; growth factor receptor bound protein 2 (GeneID 2885)
* SOS1; SOS Ras/Rac guanine nucleotide exchange factor 1 (GeneID 6654)
* SOS2; SOS Ras/Rho guanine nucleotide exchange factor 2 (GeneID 6655)
* HRAS; HRas proto-oncogene, GTPase (GeneID 3265)
* KRAS; KRAS proto-oncogene, GTPase (GeneID 3845)
* NRAS; NRAS proto-oncogene, GTPase (GeneID 4893)
* ARAF; A-Raf proto-oncogene, serine/threonine kinase (GeneID 369)
* BRAF; B-Raf proto-oncogene, serine/threonine kinase (GeneID 673)
* RAF1; Raf-1 proto-oncogene, serine/threonine kinase (GeneID 5894)
* MAP2K1; mitogen-activated protein kinase kinase 1 (GeneID 5604)
* MAP2K2; mitogen-activated protein kinase kinase 2 (GeneID 5605)
* MAPK1; mitogen-activated protein kinase 1 (GeneID 5594)
* MAPK3; mitogen-activated protein kinase 3 (GeneID 5595)

[Network maps]
* Hypogonadotropic hypogonadism (nt06361)

[Diseases]
* Hypogonadotropic hypogonadism (H00255)

[References]
* Miraoui H et al. Role of fibroblast growth factor (FGF) signaling in the neuroendocrine control of human reproduction. Mol Cell Endocrinol 346:37-43 (2011) doi:10.1016/j.mce.2011.05.042
* Trarbach EB et al. Nonsense mutations in FGF8 gene causing different degrees of human gonadotropin-releasing deficiency. J Clin Endocrinol Metab 95:3491-6 (2010) doi:10.1210/jc.2010-0176
